Lipoteichoic acid biosynthesis in Listeria monocytogenes serovar 1/2a (strain ATCC BAA-679 / EGD-e)

Class: Cell wall biogenesis

Member: D-alanine--D-alanyl carrier protein ligase, gene dltA (lmo0974), UniProt Q8Y8D4, EC 6.2.1.54
  holo-[D-alanyl-carrier protein] + D-alanine + ATP = D-alanyl-[D-alanyl-carrier protein] + AMP + diphosphate [RHEA:55132]
  Location: Cytoplasm
  Evidence for the pathway: by sequence model
Member: D-alanyl carrier protein, gene dltC (lmo0972), UniProt Q9S389
  Location: Cytoplasm
  Function: Carrier protein involved in the D-alanylation of lipoteichoic acid (LTA). The loading of thioester-linked D-alanine onto DltC is catalyzed by D-alanine--D-alanyl carrier protein ligase DltA. The DltC-carried D-alanyl group is further transferred to cell membrane phosphatidylglycerol (PG) by forming an ester bond, probably catalyzed by DltD. D-alanylation of LTA plays an important role in modulating the properties of the cell wall in Gram-positive bacteria, influencing the net charge of the cell wall.
  Evidence for the pathway: by sequence model
